Data on one enzyme class from the literature (BRENDA) (part 3 of 7)
Source tissue in Homo sapiens: tissue-specific expression, regulation mechanisms [Roche 2001, Korotchkina 2001]; HEK-293T cell [Kwon 2004]; Hep-G2 cell [Kwon 2004, Dlamini 2015, Deng 2020]; hepatoma cell [Kwon 2004, Zhang 2006]; liver [Kwon 2004, Jung 2016]; skeletal muscle [Kwon 2004, Mayers 2005, Watt 2004, Turvey 2005, Zhang 2006, Chokkalingam 2007]; T-lymphocyte [Kwon 2004]; hepatocyte (primary, determination of PDK4 expression level in presence or absence of farnesoid X receptor agonists) [Savkur 2005]; tissue-specific isozyme distribution [Mayers 2005]; pancreatic beta cell [Mayers 2005]; cell culture [Abbot 2005]; muscle cell [Abbot 2005]; myoblast [Abbot 2005]; myotube [Abbot 2005]; skeletal muscle (isozyme PDK1-PDK4, with isozymes PDK2 and PDK4 being the most abundant, expression analysis in normal and fasted muscle) [Spriet 2004]; adenocarcinoma cell (high PDK expression) [Koukourakis 2005]; fibroblast (in the non small cell lung tumor-supporting stroma, reduced expression of PDK1, high PDH activity) [Koukourakis 2005]; lung (PDK1 and PDH expression patterns) [Koukourakis 2005]; non-small cell lung cancer cell (i.e. NSCLC, reduced PDK/PDH activity, PDK1 and PDH expression patterns) [Koukourakis 2005]; squamous cell carcinoma cell (high PDK expression) [Koukourakis 2005]; fibroblast embryonic fibroblast cell line [Kim 2006]; P493-6 cell [Kim 2006]; adipose tissue (mainly isozyme PDK2) [Roche 2007]; heart [Roche 2007, Zhang 2006, Piao 2013]; liver (isozymes PDK2 and PDK4) [Roche 2007]; skeletal muscle (isozymes PDK2 and PDK4) [Roche 2007]; carcinoma cell [Contractor 2012, Hitosugi 2011]; EB-1 cell [Contractor 2012]; HCT-116 cell [Contractor 2012, Meng 2014]; MCF-7 cell (MCF-7 cells do not express mRNA for pdk4, but express Pdk2) [Contractor 2012]; brain (post-mortem brain extracts from patients with Alzheimer disease exhibit a decrease in PDK1 expression compared with nondemented patients) [Newington 2012]; neuron [Newington 2012]; lung [Piao 2013]; A-549 cell [Hitosugi 2011, Meng 2014]; H-1299 cell [Hitosugi 2011]; K-562 cell [Hitosugi 2011]; KG-1A cell [Hitosugi 2011]; leukemia cell [Hitosugi 2011]; MCF-7 cell [Hitosugi 2011]; MO-91 cell [Hitosugi 2011]; HeLa cell [Dlamini 2015]; H-460 cell [Meng 2014]; MDA-MB-231 cell [Meng 2014]; NCI-H1299 cell [Meng 2014]; vascular smooth muscle cell [Lee 2015]; Huh-7.5 cell [Jung 2016]; MRC-5 cell [Guo 2019]; NCI-H1975 cell [Guo 2019]; hepatoma cell line (The human liver cancer cell line HepG3B was obtained from the cell bank of the Institute of Biochemistry and Cell Biology) [Deng 2020]
Post-translational modification in Homo sapiens: phosphoprotein (tyrosine phosphorylation at Tyr243 of PDHK1 is required for enzyme activity and occurs in human cancers by diverse oncogenic tyrosine kinases, localized to different mitochondrial compartments, tyrosine phosphorylation by FGFR1 enhances PDHK1 activity by promoting ATP and pyruvate dehydrogenase complex binding. FGFR1 activates PDHK1 through direct phosphorylation at multiple tyrosine sites. Phosphorylation at both Y243 and Y244, but not Y136 may be required to promote ATP binding to PDHK1, while Y136 phosphorylation may only function to enhance binding between PDHK1 and pyruvate dehydrogenase complex) [Hitosugi 2011]
Variants in Homo sapiens: construction of several E2 component-derived domains, overview [Tuganova 2005]; overexpression of PDK1 increases the ATP levels and prevents hypoxia-induced reactive oxygen species generation and apoptosis, hypoxia-inducible factor HIF-1 knockout embryonic fibroblasts fail to activate PDK1 and undergo apoptosis with a high rise in reactive oxygen species, hypoxic P493-6 cells with reduced PDK1 levels show impaired growth [Kim 2006]; D117A (site-directed mutagenesis, the mutant enzyme shows no inhibition by dichloroacetate in contrast to the wild-type PDHK2) [Klyuyeva 2007]; H115A (site-directed mutagenesis, the mutant enzyme shows reduced inhibition by dichloroacetate compared to the wild-type PDHK2) [Klyuyeva 2007]; I111A (site-directed mutagenesis, the mutant enzyme shows reduced inhibition by dichloroacetate compared to the wild-type PDHK2) [Klyuyeva 2007]; I157A (site-directed mutagenesis, the mutant enzyme shows increased inhibition by dichloroacetate compared to the wild-type PDHK2) [Klyuyeva 2007]; I161A (site-directed mutagenesis, the mutant enzyme shows unaltered inhibition by dichloroacetate compared to the wild-type PDHK2) [Klyuyeva 2007]; L53A (site-directed mutagenesis, the mutant enzyme shows reduced inhibition by dichloroacetate compared to the wild-type PDHK2) [Klyuyeva 2007]; R112A (site-directed mutagenesis, the mutant enzyme shows unaltered inhibition by dichloroacetate compared to the wild-type PDHK2) [Klyuyeva 2007]; R114A (site-directed mutagenesis, the mutant enzyme shows no inhibition by dichloroacetate in contrast to the wild-type PDHK2) [Klyuyeva 2007]; R154A (site-directed mutagenesis, the mutant enzyme shows unaltered inhibition by dichloroacetate compared to the wild-type PDHK2) [Klyuyeva 2007]; R158A (site-directed mutagenesis, the mutant enzyme shows unaltered inhibition by dichloroacetate compared to the wild-type PDHK2) [Klyuyeva 2007]; S83A (site-directed mutagenesis, the mutant enzyme shows no inhibition by dichloroacetate in contrast to the wild-type PDHK2) [Klyuyeva 2007]; Y80A (site-directed mutagenesis, the mutant enzyme shows no inhibition by dichloroacetate in contrast to the wild-type PDHK2) [Klyuyeva 2007]; W383F (site-directed mutagenesis of isozyme PDHK2, the mutant shows unaltered catalytic activity compared to the wild-type isozyme PDHK2, but altered ligand binding and higher sensitivity to inhibition by pyruvate and ADP) [Hiromasa 2006]; D164A (site-directed mutagenesis of isozyme PDK3, the L2 binding is slightly reduced compared to the wild-type isozyme PDK3) [Tso 2006]
Variants in Homo sapiens: D172A (site-directed mutagenesis of isozyme PDK3, the L2 binding is slightly reduced compared to the wild-type isozyme PDK3) [Tso 2006]; E162A (site-directed mutagenesis of isozyme PDK3, the L2 binding is slightly reduced compared to the wild-type isozyme PDK3) [Tso 2006]; E170A (site-directed mutagenesis of isozyme PDK3, the L2 binding is reduced compared to the wild-type isozyme PDK3) [Tso 2006]; E179A (site-directed mutagenesis of isozyme PDK3, the L2 binding is reduced compared to the wild-type isozyme PDK3) [Tso 2006]; F32A (site-directed mutagenesis of isozyme PDK3 lipoyl-binding pocket, the mutant has lost its L2 binding and L2-stimulated PDK3 activity) [Tso 2006]; F35A (site-directed mutagenesis of isozyme PDK3 lipoyl-binding pocket, the mutant has lost its L2 binding and L2-stimulated PDK3 activity) [Tso 2006]; F48A (site-directed mutagenesis of isozyme PDK3 lipoyl-binding pocket, the mutant has lost its L2 binding and L2-stimulated PDK3 activity) [Tso 2006]; L140A (site-directed mutagenesis of isozyme PDK3, the L2 binding is reduced compared to the wild-type isozyme PDK3) [Tso 2006]; L27A (site-directed mutagenesis of isozyme PDK3 lipoyl-binding pocket, the mutant has lost its L2 binding and L2-stimulated PDK3 activity) [Tso 2006]; serial truncations of the isozyme PDK3 C-terminal tail region either impede or abolish the binding of wild-type L2 to the PDK3 mutants, resulting in the reduction or absence of L2-enhanced kinase activity, overview [Tso 2006]; P142A (site-directed mutagenesis of isozyme PDK3, the L2 binding is unaltered compared to the wild-type isozyme PDK3) [Tso 2006]; R196A (site-directed mutagenesis of isozyme PDK3, the L2 binding is slightly reduced compared to the wild-type isozyme PDK3) [Tso 2006]; T175A (site-directed mutagenesis of isozyme PDK3, the L2 binding is unaltered compared to the wild-type isozyme PDK3) [Tso 2006]; D382A/W383A (substitutions in the DW-motif) [Li 2009]; R149A (substitution of an interacting residue of the DW-motif, mutant shows drastic increase in apparent IC50 value for dichloroacetate, increased affinity for ADP and ATP) [Li 2009]; Y145F (substitution of an interacting residue of the DW-motif, increased affinity for ADP and ATP) [Li 2009]; Y145F/R149A (mutant shows drastic increase in apparent IC50 value for dichloroacetate) [Li 2009]; RNAi-mediated stable knockdown of endogenous human PDHK1 (hPDHK1) and rescue expression of wild-type and corresponding Y134F and Y239/240F mutant FLAG-tagged mouse PDHK1s to different extents, overview [Hitosugi 2011]
Subunits in Homo sapiens: x * 47500, recombinant His-tagged enzyme, SDS-PAGE [Rowles 1996]; x * 45806, recombinant isozyme PDK2, detagged, amino acid determination [Baker 2000]; x * 46504, recombinant isozyme PDK3, detagged, amino acid determination [Baker 2000]; x * 45066, isozyme PDK2, DNA sequence determination [Roche 2001]; x * 48391, isozyme PDK1, DNA sequence determination [Roche 2001]; x * 46230, isozyme PDK4, DNA sequence determination [Roche 2001]; x * 45883, isozyme PDK3, DNA sequence determination [Roche 2001]; PDK is a component of the pyruvate dehydrogenase complex, i.e. PDC, the E2 component of PDC comprises the transacetylase domain, the E1-binding domain, and two lipoyl-bearing domains L1 and L2 [Tuganova 2005]; PDK is a component of the pyruvate dehydrogenase complex [Bao 2004, Koukourakis 2005]; PDK is a component of the pyruvate dehydrogenase complex PDC binding the lipoyl domain of E2 [Bao 2004, Korotchkina 2004]; dimer (PDHK2 is a component of the pyruvate dehydrogenase complex, complex structure) [Knoechel 2006]; dimer (PDK is a component of the pyruvate dehydrogenase complex bound to the inner lipoyl domains, i.e. L2, of the E2 component, the C-terminus of one PDK subunit constitutes an integral part of the lipoyl-binding pocket in the N-terminus of the opposing other subunit) [Kato 2005]; dimer 2 * 45816, sedimentation equilibrium centrifugation analysis in presence of 1% ethylene glycol, 0.1% Pluronics F68, and 0.15 M NaCl [Hiromasa 2003]; components and organization of the mammalian pyruvate dehydrogenase complex, including the enzyme [Roche 2007]; dimer (homodimer) [Klyuyeva 2007]; dimer or tetramer (effects of ligand binding on distal structure of PDHK2, analytical ultracentrifugation, structure, overview) [Hiromasa 2006]; structural determinants for cross-talk between PDK3 and lipoyl domain 2 of the pyruvate dehydrogenase complex, overview [Tso 2006]; a homodimer of pyruvate dehydrogenase kinase is an integral part of the pyruvate dehydrogenase complex, PDC, to which it is anchore primarily through the inner lipoyl-bearing domains L2 of transacetylase component, the PDHK3 subunits have distinct conformations: one subunit exhibits open and the other closed configuration of the putative substrate-binding cleft, domain organization, binding structure, modeling, overview [Devedjiev 2007]; pyruvate dehydrogenase complex L2 domain binding structure of isozyme PDK3, overview [Kato 2007]; homodimer [Li 2009]
Molecular weight in Homo sapiens: 47500 Da (x * 47500, recombinant His-tagged enzyme, SDS-PAGE) [Rowles 1996]; 45806 Da (x * 45806, recombinant isozyme PDK2, detagged, amino acid determination) [Baker 2000]; 46504 Da (x * 46504, recombinant isozyme PDK3, detagged, amino acid determination) [Baker 2000]; 45066 Da (x * 45066, isozyme PDK2, DNA sequence determination) [Roche 2001]; 45883 Da (x * 45883, isozyme PDK3, DNA sequence determination) [Roche 2001]; 46230 Da (x * 46230, isozyme PDK4, DNA sequence determination) [Roche 2001]; 48391 Da (x * 48391, isozyme PDK1, DNA sequence determination) [Roche 2001]; sedimentation equilibrium centrifugation analysis of the pyruvate dehydrogenase complex and components [Hiromasa 2003]; 45816 2 * 45816, sedimentation equilibrium centrifugation analysis in presence of 1% ethylene glycol, 0.1% Pluronics F68, and 0.15 M NaCl [Hiromasa 2003]; 90220 isozyme PDK2, sedimentation equilibrium centrifugation analysis [Hiromasa 2003]
pH optimum in Homo sapiens: 7.5 (assay at) [Rowles 1996, Hiromasa 2006, Kato 2007]; 7-7.4 (assay at) [Baker 2000]; different buffer systems [Korotchkina 2001]; 7.4 (assay at) [Bao 2004, Turvey 2005]; 7 (assay at) [Korotchkina 2004]; 7.3 (assay at) [Tso 2006]; 7.5 (activity assay) [Li 2009]; 8 (assay at) [Kukimoto-Niino 2011]
Temperature optimum in Homo sapiens: 22 °C (room temperature, assay at) [Rowles 1996]; 30 °C (assay at) [Baker 2000, Korotchkina 2001, Bao 2004, Korotchkina 2004, Turvey 2005]; 30 °C (phosphate buffer) [Baker 2000]; 30 assay at [Hiromasa 2003]; 25 °C (assay at) [Hiromasa 2006, Kato 2007]; 22 °C (assay at room temperature) [Tso 2006]; 23 °C (activity assay) [Li 2009]
Crystal structure in Homo sapiens: purified recombinant residues A8-T399 of isozyme PDHK2 free or in complex with ADP and chloroacetate, ATP, Nov3r, Pfz3, or AZ12, hanging drop vapour diffusion method, protein solution contains 10 mg/ml protein, 20 mM Tris-HCl, pH 8.0, 0.15 M NaCl, and 1 mM DTT, versus 0.1 M sodium acetate, pH 5.6-5.8, 6-9% 2-propanol, and 75-125 mM MgCl2, 4°C, 2 weeks, complexing with ligands by soaking of PDHK2 crystals in solutions containing 10 mM ATP, 10 mM ADP and 100 mM dichloroacetate, or 1 mM of Nov3r, Pfz3, or AZ12, cryoprotection by 30-35% glycerol, X-ray diffraction structure determination and analysis at 2.2-3.0 A resolution [Knoechel 2006]; pyruvate dehydrogenase kinase 3 bound to ATP and the lipoyl domain 2 of human pyruvate dehydrogenase complex, X-ray structure determination and analysis at 1.0 A resolution, modeling of closed and open conformation [Kato 2005]; isozyme PDHK3 in an asymmetric complex with L2, hanging-drop vapor diffusion technique, mixing of 0.002 ml of protein solution containing 3-5 mg/ml of the PDHK3/L2 complex, 20 mM Tris-HCl, pH 8.0, 100 mM NaCl, 5 mM DTT, and 2.5% v/v ethylene glycol with an equal volume of reservoir solution containing 100 mM histidine, pH 6.4, 30 mM EDTA, and 7% v/v 2,4-methyl penthane diol, X-ray diffraction structure determination and analysis at 2.5 A resolution, molecular replacement, modelling [Devedjiev 2007]; isozyme PDK1 in complex with inhibitors AZD7545 and dichloroacetate, hanging-drop vapor-diffusion method, mixing of 2 ml of PDK1 solution with 50 mg/ml untagged PDK1 in 50 mM potassium phosphate, pH 7.5, 250 mM KCl, 800 mM lysine, 5% glycerol, and 20 mM DTT with 2 ml of well solution containing 0.42 M Na-K-tartrate, 0.1 M Na citrate, pH 5.6,at 20°C, 1 week, X-ray diffraction structure determination and analysis at 1.9-2.6 A resolution [Kato 2007]; isozyme PDK4 complexed with either AMPPNP, ADP or inhibitor M77976, screening using the sitting drop vapour diffusion method at 20°C, optimized hanging drop vapour diffusion method mixing PDK4 with 10 mM MgCl2, and 5 mM AMPPNP, the reservoir solution contains 1.7 M ammonium sulfate, 2% PEG 400, and Na HEPES, pH 7.1, soaking the PDK4-AMPPNP crystals in 5 mM ADP or 1 mM M77976, X-ray diffraction structure determination and analysis at 1.85-2.53 A resolution, molecular replacement using rat PDK2, PDB entry 1jm6, modeling [Kukimoto-Niino 2011]
Cloning in Homo sapiens: gene pdk4, DNA and amino sequence determination and analysis, genomic organisation, functional expression of the His-tagged enzyme in Spodoptera frugiperda Sf9 cells via bacuovirus infection system [Rowles 1996]; isozymes PDK2 and PDK3, expression in Escherichia coli BL21(DE3) as His-tagged proteins [Baker 2000]; overexpression of isozyme PDK3 in Escherichia coli BL21(DE3) as His-tagged protein [Korotchkina 2001]; expression of isozyme PDK4 in Escherichia coli, unmodified and modified enzyme [Roche 2003]; PDK4 gene is located in q21.3 region of chromosome 7, DNA sequence analysis, genomic organization, DNA sequence determination of the partial proximal promotor [Kwon 2004]; co-expression of GST-tagged PDHK2 with E1 and E2 components of PDC in Escherichia coli strain BL21(DE3) [Tuganova 2005]; co-expression of PDK2, E2, and E3 as His-tagged proteins [Bao 2004]; expression of N-terminally His-tagged residues A8-T399 of isozyme PDHK2 in Trichoplusia ni TN5B1-4 insect cells using the baculovirus infection system [Knoechel 2006]; expression analysis and mRNA level determination for isozymes PDK2 and PDK4 in response to several effectors [Abbot 2005]; His-tagged PDK3 overexpression in Escherichia coli strain BL21 [Korotchkina 2004]; PDK4, expression of PDK2 and PDK4 in 29T cells, transient expression of PDK4 and PDK4 promoter in CV-1 cells, expression is regulated by retinoic acids and trichostatin A, the proximal promoter contains two retinoic acid response elements binding retinoid X receptor alpha and retinoid acid receptor alpha leading to transcriptional activation, the PDK4 expression activation by all components is prevented by interaction of p300/CBP with E1A, expression analysis, overview [Kwon 2006]; expression of wild-type and mutant PDHK2 isozymes [Klyuyeva 2007]; expression of isozyme PDK4-luciferase in McA-RH7777 cells using the adenovirus transfection method, PDK2 and PDK4 expression analysis, overview [Zhang 2006]; wild-type and variant human PDK2 proteins are expressed as N-terminal His6-tagged SUMO fusions [Li 2009]; expression in HCT-116 cells [Contractor 2012]; overexpression of PDK1 in the rat CNS cell line B12 confers resistance to amyloid-beta peptide and other neurotoxins. Cells expressing PDK1 maintain a lower mitochondrial membrane potential and decreased ROS production with or without exposure to toxins [Newington 2012]; expression of GST-tagged PDHK1 in 293T cells, transient co-transfection with wild-type FGFR1 leads to tyrosine phosphorylation of PDHK1, but not in cells co-expressing a kinase dead form of FGFR1. Expression of phosphorylation-deficient, catalytic hypomorph PDHK1 mutants in cancer cells leading to decreased cell proliferation under hypoxia and increased oxidative phosphorylation with enhanced mitochondrial utilization of pyruvate, and expression in xenograft nude mice leads to reduced tumor growth [Hitosugi 2011]
Cloning in Homo sapiens: expressed in Escherichia coli [Meng 2014]
Purification in Homo sapiens: recombinant His-tagged protein from Sf9 insect cells, to near homogeneity [Rowles 1996]; recombinant His-tagged isozymes PDK2 and PDK3 from Escherichia coli BL21(DE3) [Baker 2000]; recombinant His-tagged PDK2, E2, and E3 by nickel affinity chromatography, the His-tag is removable [Bao 2004]; recombinant N-terminally His-tagged residues A8-T399 of isozyme PDHK2 from insect cells by nickel affinity chromatography, the His-tag is cleaved off by thrombin [Knoechel 2006]; recombinant His-tagged PDK3 from Escherichia coli strain BL21 [Korotchkina 2004]; with nickel-nitrilotriacetic acid resin and subsequently on a Superdex S200 column [Li 2009]; nickel column chromatography [Meng 2014]
Renaturation in Homo sapiens: reconstitution of the active pyruvate dehydrogenase complex PDC [Korotchkina 2004]
Application in Homo sapiens: medicine (increased glucose oxidation by inhibition of PDHK activity may be effective for increasing glucose utilization in diabetes treatment) [Mayers 2005]; medicine (PDHK inhibition provides a route for therapeutic intervention in diabetes and cardiovascular disorders) [Knoechel 2006]; medicine (the results implicate the invariant C-terminal DW-motif anchoring site as a drug target for the inhibition of aberrant PDK activity in cancer and diabetes) [Li 2009]; drug development (development of specific inhibitors of PDK4 has become an especially important focus for the pharmaceutical management of diabetes and obesity) [Kukimoto-Niino 2011]; medicine (the enzyme is a therapeutic target for vascular calcification) [Lee 2015]; medicine (blocking enzyme activity has therapeutic benefits against hepatitis C virus replication) [Jung 2016]
KM (mM) in Homo sapiens: pyruvate dehydrogenase complex components interaction dissociation constants and kinetics [Hiromasa 2003]
Organism in Homo sapiens: isozyme PDK2 [Hiromasa 2003]
Specific activity (µmol/min/mg) in Homo sapiens: 1.1 purified isozyme PDK2 [Hiromasa 2003]
pH Optimum in Homo sapiens: 7.5 assay at [Hiromasa 2003]

Enzyme: EC 2.7.11.2: [pyruvate dehydrogenase (acetyl-transferring)] kinase.
Names used in Homo sapiens: PDK [Rowles 1996, Baker 2000, Roche 2001, Korotchkina 2001, Roche 2003, Spriet 2004, Watt 2004, Turvey 2005, Koukourakis 2005, Kwon 2006, Kim 2006, Tso 2006, Zhang 2006, Chokkalingam 2007, Kato 2007, Jung 2016]; PDK isozymes and the related branched-chain dehydrogenase kinase form a unique family of serine kinases [Roche 2001]; PDK4 [Kwon 2004, Savkur 2005, Abbot 2005, Roche 2007, Kukimoto-Niino 2011, Piao 2013, Lee 2015]; pyruvate dehydrogenase kinase 4 [Kwon 2004, Kukimoto-Niino 2011, Dlamini 2015, Lee 2015]; pyruvate dehydrogenase kinase [Savkur 2005, Bao 2004, Abbot 2005, Korotchkina 2004, Watt 2004, Turvey 2005, Hiromasa 2003, Koukourakis 2005, Kwon 2006, Kim 2006, Klyuyeva 2007, Hiromasa 2006, Tso 2006, Zhang 2006, Chokkalingam 2007, Devedjiev 2007, Kato 2007, Contractor 2012, Fereidoonnezhad 2016, Meng 2014, Jung 2016]; PDHK2 [Tuganova 2005, Knoechel 2006]; pyruvate dehydrogenase kinase 2 [Tuganova 2005, Bao 2004, Knoechel 2006, Li 2009]; PDH kinase [Mayers 2005, Turvey 2005]; PDHK [Mayers 2005, Klyuyeva 2007, Hiromasa 2006, Devedjiev 2007]; PDK2 [Bao 2004, Abbot 2005, Hiromasa 2003, Roche 2007, Li 2009, Contractor 2012]; PDK3 [Kato 2005, Abbot 2005, Korotchkina 2004]; pyruvate dehydrogenase kinase 3 [Kato 2005]; PDK1 [Abbot 2005, Koukourakis 2005, Newington 2012, Guo 2019]; PDK-2 [Watt 2004]; PDK-4 [Watt 2004]; pyruvate dehydrogenase kinase 1 [Newington 2012, Hitosugi 2011, Guo 2019]; pyruvate dehydrogenase kinase-4 [Piao 2013]; PDK1 (UniProt) [Hitosugi 2011]; PDKH1 [Hitosugi 2011]; PDK 4 [Dlamini 2015]; PDK1 (isoform) [Fereidoonnezhad 2016]; PDK2 (isoform) [Fereidoonnezhad 2016]; PDK3 (isoform) [Fereidoonnezhad 2016]; PDK4 (isoform) [Fereidoonnezhad 2016]; PDHK1 [Meng 2014]; PDKI [Deng 2020]; pyruvate dehydrogenase kinase I [Deng 2020]

References:
[Rowles 1996] Rowles, J.; Scherer, S.W.; Xi, T.; Majer, M.; Nickle, D.C.; Rommens, J.M.; Popov, K.M.; Harris, R.A.; Riebow, N.L.; et al. Cloning and characterization of PDK4 on 7q21.3 encoding a fourth pyruvate dehydrogenase kinase isoenzyme in human (1996), J. Biol. Chem., 271, 22376-22382.
[Baker 2000] Baker, J.C.; Yan, X.; Peng, T.; Kasten, S.; Roche, T.E. Marked differences between two isoforms of human pyruvate dehydrogenase kinase (2000), J. Biol. Chem., 275, 15773-15781.
[Roche 2001] Roche, T.E.; Baker, J.C.; Yan, X.; Hiromasa, Y.; Gong, X.; Peng, T.; Dong, J.; Turkan, A.; Kasten, S.A. Distinct regulatory properties of pyruvate dehydrogenase kinase and phosphatase isoforms (2001), Prog. Nucleic Acid Res. Mol. Biol., 70, 33-75.
[Korotchkina 2001] Korotchkina, L.G.; Patel, M.S. Site specificity of four pyruvate dehydrogenase kinase isoenzymes toward the three phosphorylation sites of human pyruvate dehydrogenase (2001), J. Biol. Chem., 276, 37223-37229.
[Roche 2003] Roche, T.E.; Hiromasa, Y.; Turkan, A.; Gong, X.; Peng, T.; Yan, X.; Kasten, S.A.; Bao, H.; Dong, J. Essential roles of lipoyl domains in the activated function and control of pyruvate dehydrogenase kinases and phosphatase isoform 1 (2003), Eur. J. Biochem., 270, 1050-1056.
[Kwon 2004] Kwon, H.S.; Harris, R.A. Mechanisms responsible for regulation of pyruvate dehydrogenase kinase 4 gene expression (2004), Adv. Enzyme Regul., 44, 109-121.
[Savkur 2005] Savkur, R.S.; Bramlett, K.S.; Michael, L.F.; Burris, T.P. Regulation of pyruvate dehydrogenase kinase expression by the farnesoid X receptor (2005), Biochem. Biophys. Res. Commun., 329, 391-396.
[Tuganova 2005] Tuganova, A.; Popov, K.M. Role of protein-protein interactions in the regulation of pyruvate dehydrogenase kinase activity (2005), Biochem. J., 387, 147-153.
[Mayers 2005] Mayers, R.M.; Leighton, B.; Kilgour, E. PDH kinase inhibitors: a novel therapy for Type II diabetes? (2005), Biochem. Soc. Trans., 33, 367-370.
[Bao 2004] Bao, H.; Kasten, S.A.; Yan, X.; Roche, T.E. Pyruvate dehydrogenase kinase isoform 2 activity limited and further inhibited by slowing down the rate of dissociation of ADP (2004), Biochemistry, 43, 13432-13441.
[Knoechel 2006] Knoechel, T.R.; Tucker, A.D.; Robinson, C.M.; Phillips, C.; Taylor, W.; Bungay, P.J.; Kasten, S.A.; Roche, T.E.; Brown, D.G. Regulatory roles of the N-terminal domain based on crystal structures of human pyruvate dehydrogenase kinase 2 containing physiological and synthetic ligands (2006), Biochemistry, 45, 402-415.
[Kato 2005] Kato, M.; Chuang, J.L.; Tso, S.C.; Wynn, R.M.; Chuang, D.T. Crystal structure of pyruvate dehydrogenase kinase 3 bound to lipoyl domain 2 of human pyruvate dehydrogenase complex (2005), EMBO J., 24, 1763-1774.
[Abbot 2005] Abbot, E.L.; McCormack, J.G.; Reynet, C.; Hassall, D.G.; Buchan, K.W.; Yeaman, S.J. Diverging regulation of pyruvate dehydrogenase kinase isoform gene expression in cultured human muscle cells (2005), FEBS J., 272, 3004-3014.
[Korotchkina 2004] Korotchkina, L.G.; Sidhu, S.; Patel, M.S. R-lipoic acid inhibits mammalian pyruvate dehydrogenase kinase (2004), Free Radic. Res., 38, 1083-1092.
[Spriet 2004] Spriet, L.L.; Tunstall, R.J.; Watt, M.J.; Mehan, K.A.; Hargreaves, M.; Cameron-Smith, D. Pyruvate dehydrogenase activation and kinase expression in human skeletal muscle during fasting (2004), J. Appl. Physiol., 96, 2082-2087.
[Watt 2004] Watt, M.J.; Heigenhauser, G.J.; LeBlanc, P.J.; Inglis, J.G.; Spriet, L.L.; Peters, S.J. Rapid upregulation of pyruvate dehydrogenase kinase activity in human skeletal muscle during prolonged exercise (2004), J. Appl. Physiol., 97, 1261-1267.
[Turvey 2005] Turvey, E.A.; Heigenhauser, G.J.; Parolin, M.; Peters, S.J. Elevated n-3 fatty acids in a high-fat diet attenuate the increase in PDH kinase activity but not PDH activity in human skeletal muscle (2005), J. Appl. Physiol., 98, 350-355.
[Hiromasa 2003] Hiromasa, Y.; Roche, T.E. Facilitated interaction between the pyruvate dehydrogenase kinase isoform 2 and the dihydrolipoyl acetyltransferase (2003), J. Biol. Chem., 278, 33681-33693.
[Koukourakis 2005] Koukourakis, M.I.; Giatromanolaki, A.; Sivridis, E.; Gatter, K.C.; Harris, A.L. Pyruvate dehydrogenase and pyruvate dehydrogenase kinase expression in non small cell lung cancer and tumor-associated stroma (2005), Neoplasia, 7, 1-6.
[Kwon 2006] Kwon, H.; Huang, B.; Jeoung, N.H.; Wu, P.; Steussy, C.N.; Harris, R.A. Retinoic acids and trichostatin A (TSA), a histone deacetylase inhibitor, induce human pyruvate dehydrogenase kinase 4 (PDK4) gene expression (2006), Biochim. Biophys. Acta, 1759, 141-151.
[Kim 2006] Kim, J.W.; Tchernyshyov, I.; Semenza, G.L.; Dang, C.V. HIF-1-mediated expression of pyruvate dehydrogenase kinase: a metabolic switch required for cellular adaptation to hypoxia (2006), Cell Metab., 3, 177-185.
[Roche 2007] Roche, T.E.; Hiromasa, Y. Pyruvate dehydrogenase kinase regulatory mechanisms and inhibition in treating diabetes, heart ischemia, and cancer (2007), Cell. Mol. Life Sci., 64, 830-849.
[Klyuyeva 2007] Klyuyeva, A.; Tuganova, A.; Popov, K.M. Amino acid residues responsible for the recognition of dichloroacetate by pyruvate dehydrogenase kinase 2 (2007), FEBS Lett., 581, 2988-2992.
[Hiromasa 2006] Hiromasa, Y.; Hu, L.; Roche, T.E. Ligand-induced effects on pyruvate dehydrogenase kinase isoform 2 (2006), J. Biol. Chem., 281, 12568-12579.
[Tso 2006] Tso, S.C.; Kato, M.; Chuang, J.L.; Chuang, D.T. Structural determinants for cross-talk between pyruvate dehydrogenase kinase 3 and lipoyl domain 2 of the human pyruvate dehydrogenase complex (2006), J. Biol. Chem., 281, 27197-27204.
[Zhang 2006] Zhang, Y.; Ma, K.; Sadana, P.; Chowdhury, F.; Gaillard, S.; Wang, F.; McDonnell, D.P.; Unterman, T.G.; Elam, M.B.; Park, E.A. Estrogen-related receptors stimulate pyruvate dehydrogenase kinase isoform 4 gene expression (2006), J. Biol. Chem., 281, 39897-39906.
[Chokkalingam 2007] Chokkalingam, K.; Jewell, K.; Norton, L.; Littlewood, J.; van Loon, L.J.; Mansell, P.; Macdonald, I.A.; Tsintzas, K. High-fat/low-carbohydrate diet reduces insulin-stimulated carbohydrate oxidation but stimulates nonoxidative glucose disposal in humans: An important role for skeletal muscle pyruvate dehydrogenase kinase 4 (2007), J. Clin. Endocrinol. Metab., 92, 284-292.
[Devedjiev 2007] Devedjiev, Y.; Steussy, C.N.; Vassylyev, D.G. Crystal structure of an asymmetric complex of pyruvate dehydrogenase kinase 3 with lipoyl domain 2 and its biological implications (2007), J. Mol. Biol., 370, 407-416.
[Kato 2007] Kato, M.; Li, J.; Chuang, J.L.; Chuang, D.T. Distinct structural mechanisms for inhibition of pyruvate dehydrogenase kinase isoforms by AZD7545, dichloroacetate, and radicicol (2007), Structure, 15, 992-1004.
[Li 2009] Li, J.; Kato, M.; Chuang, D.T. Pivotal role of the C-terminal DW-motif in mediating inhibition of pyruvate dehydrogenase kinase 2 by dichloroacetate (2009), J. Biol. Chem., 284, 34458-34467.
[Kukimoto-Niino 2011] Kukimoto-Niino, M.; Tokmakov, A.; Terada, T.; Ohbayashi, N.; Fujimoto, T.; Gomi, S.; Shiromizu, I.; Kawamoto, M.; Matsusue, T.; Shirouzu, M.; Yokoyama, S. Inhibitor-bound structures of human pyruvate dehydrogenase kinase 4 (2011), Acta Crystallogr. Sect. D, 67, 763-773.
[Contractor 2012] Contractor, T.; Harris, C.R. p53 negatively regulates transcription of the pyruvate dehydrogenase kinase Pdk2 (2012), Cancer Res., 72, 560-567.
[Newington 2012] Newington, J.T.; Rappon, T.; Albers, S.; Wong, D.Y.; Rylett, R.J.; Cumming, R.C. Overexpression of pyruvate dehydrogenase kinase 1 and lactate dehydrogenase A in nerve cells confers resistance to amyloid beta and other toxins by decreasing mitochondrial respiration and reactive oxygen species production (2012), J. Biol. Chem., 287, 37245-37258.
[Piao 2013] Piao, L.; Sidhu, V.K.; Fang, Y.H.; Ryan, J.J.; Parikh, K.S.; Hong, Z.; Toth, P.T.; Morrow, E.; Kutty, S.; Lopaschuk, G.D.; Archer, S.L. FOXO1-mediated upregulation of pyruvate dehydrogenase kinase-4 (PDK4) decreases glucose oxidation and impairs right ventricular function in pulmonary hypertension: therapeutic benefits of dichloroacetate (2013), J. Mol. Med., 91, 333-346.
[Hitosugi 2011] Hitosugi, T.; Fan, J.; Chung, T.W.; Lythgoe, K.; Wang, X.; Xie, J.; Ge, Q.; Gu, T.L.; Polakiewicz, R.D.; Roesel, J.L.; Chen, G.Z.; Boggon, T.J.; Lonial, S.; Fu, H.; Khuri, F.R.; Kang, S.; Chen, J. Tyrosine phosphorylation of mitochondrial pyruvate dehydrogenase kinase 1 is important for cancer metabolism (2011), Mol. Cell, 44, 864-877.
[Dlamini 2015] Dlamini, Z.; Ntlabati, P.; Mbita, Z.; Shoba-Zikhali, L. Pyruvate dehydrogenase kinase 4 (PDK4) could be involved in a regulatory role in apoptosis and a link between apoptosis and insulin resistance (2015), Exp. Mol. Pathol., 98, 574-584.
[Fereidoonnezhad 2016] Fereidoonnezhad, M.; Faghih, Z.; Mojaddami, A.; Sakhteman, A.; Rezaei, Z. A comparative docking studies of dichloroacetate analogues on four isozymes of pyruvate dehydrogenase kinase in humans (2016), Indian J. Pharm. Edu. Res., 50, S32-S38.
[Meng 2014] Meng, T.; Zhang, D.; Xie, Z.; Yu, T.; Wu, S.; Wyder, L.; Regenass, U.; Hilpert, K.; Huang, M.; Geng, M.; Shen, J. Discovery and optimization of 4,5-diarylisoxazoles as potent dual inhibitors of pyruvate dehydrogenase kinase and heat shock protein 90 (2014), J. Med. Chem., 57, 9832-9843.
[Lee 2015] Lee, S.J.; Jeong, J.Y.; Oh, C.J.; Park, S.; Kim, J.Y.; Kim, H.J.; Doo Kim, N.; Choi, Y.K.; Do, J.Y.; Go, Y.; Ha, C.M.; Ha, C.M.; Choi, J.Y.; Huh, S.; Ho Jeoung, N.; Lee, K.U.; Choi, H.S.; Wang, Y.; Park, K.G.; Harris, R.A.; Lee, I.K. Pyruvate dehydrogenase kinase 4 promotes vascular calcification via SMAD1/5/8 phosphorylation (2015), Sci. Rep., 5, 16577.
[Jung 2016] Jung, G.S.; Jeon, J.H.; Choi, Y.K.; Jang, S.Y.; Park, S.Y.; Kim, S.W.; Byun, J.K.; Kim, M.K.; Lee, S.; Shin, E.C.; Lee, I.K.; Kang, Y.N.; Park, K.G. Pyruvate dehydrogenase kinase regulates hepatitis C virus replication (2016), Sci. Rep., 6, 30846.
[Guo 2019] Guo, F.; Zhao, S.; Li, X. Discovery of novel pyruvate dehydrogenase kinases inhibitors by screening of an in-house small molecule library for anti-lung cancer therapeutics (2019), Bioorg. Med. Chem. Lett., 29, 291-296 .
[Deng 2020] Deng, X.; Wang, Q.; Cheng, M.; Chen, Y.; Yan, X.; Guo, R.; Sun, L.; Li, Y.; Liu, Y. Pyruvate dehydrogenase kinase 1 interferes with glucose metabolism reprogramming and mitochondrial quality control to aggravate stress damage in cancer (2020), J. Cancer, 11, 962-973 .